Organism: Homo sapiens
Source: CORUM
Purification: coimmunoprecipitation
Reference: PMID 10459022

Subunits (3):
- CD9 (CD9 molecule): CD9 antigen
- ITGA7 (integrin subunit alpha 7): Integrin alpha-7
- ITGB1 (integrin subunit beta 1): Integrin beta-1

Complex: ITGA7-ITGB1-CD9 complex
Synonyms: integrin complex
Functions: skeletal muscle tissue development
